Pathway figure: Mutant p53, the Mevalonate Pathway and the Tumor Microenvironment Regulate Tumor Response to Statin Therapy
Paper: Mutant p53, the Mevalonate Pathway and the Tumor Microenvironment Regulate Tumor Response to Statin Therapy. Madison Pereira, et al. Cancers (Basel). 2022 Jul;14(14):3500. PMC9323637, F1

Caption: Aerobic respiration vs. anerobic respiration. (A). Normal, non-cancerous cells prefer aerobic respiration, which occurs in the presence of oxygen. The conversion of glucose to pyruvate is facilitated by glycolysis. The citric acid cycle then transforms pyruvate to acetyl-CoA in the mitochondria, also creating ATP, NADH and FADH. ATP is produced via oxidative phosphorylation of NADH and FADH, which fuels the electron transport chain. (B). When oxygen is scarce, cells switch to anaerobic respiration to generate ATP. Pyruvate cannot enter the citric acid cycle after glycolysis and is instead converted to lactate to avoid its accumulation. The NADH produced during glycolysis is converted back into NAD+, allowing glycolysis to continue. When oxygen levels return to baseline, cells resume aerobic respiration.
